Esmeraldin A
KEGG compound C12309

## Properties
Formula: C30H21N4O5R

## Comment
Generic compound
Mixture of long chain fatty acid esters of Esmeraldic acid
R = various fatty acyl

## Cross-references
PubChem: 582700
ChEBI: 31557
